MNXR95055: 5,6-dihydro-5-fluorouracil amidohydrolase

Reaction: 5,6-Dihydro-5-fluorouracil (MNXM6119) + H2O (WATER) = alpha-Fluoro-beta-ureidopropionic acid (MNXM7058)
Mass and charge balanced.
Compounds:
- 5,6-Dihydro-5-fluorouracil (MNXM6119; chebi:80624), C4H5FN2O2, charge 0, SMILES O=C1NCC(F)C(=O)N1
- H2O (WATER; mnx:WATER), H2O, charge 0, SMILES [H]O[H]
- alpha-Fluoro-beta-ureidopropionic acid (MNXM7058; chebi:80625), C4H7FN2O3, charge 0, SMILES NC(=O)NCC(F)C(=O)O
EC numbers: 3.5.2.2 (dihydropyrimidinase)

The same reaction in each source database:
- BiGG 56DH5FLURAAMH (5,6-dihydro-5-fluorouracil amidohydrolase): Alpha-Fluoro-beta-ureidopropionic acid = H+ + H2O H2O + 5,6-Dihydro-5-fluorouracil
- KEGG R08227 (5,6-dihydro-5-fluorouracil amidohydrolase): 5,6-Dihydro-5-fluorouracil + H2O <=> alpha-Fluoro-beta-ureidopropionic acid
- ModelSEED rxn11755 (5,6-dihydro-5-fluorouracil amidohydrolase; R08227): H2O + 5-Fluorodihydrouracil = H+ + 2-Fluoro-3-ureidopropionic acid
- VMH DHFUAH: Water + 5,6-Dihydro-5-fluorouracil => h + alpha-Fluoro-beta-ureidopropionic acid
